One subsystem of iNJ661, a genome-scale metabolic model of Mycobacterium tuberculosis H37Rv: 11 reactions and 8 genes.

reaction | equation | compartment | EC | gene rule | PMID
L-aspartate oxidase | L-Aspartate + Fumarate → H+ + Iminoaspartate + Succinate | cytosol | 1.5.99 | nadB | -
L-aspartate oxidase | L-Aspartate + H2O + O2 → Hydrogen peroxide + Ammonium + Oxaloacetate | cytosol | 1.4.3.2, 1.4.3.16 | nadB | -
Aspartate 1-decarboxylase | L-Aspartate + H+ → Beta-Alanine + CO2 | cytosol | 4.1.1.15, 4.1.1.11 | panD | -
B alanine pyruvate aminotransferase | Beta-Alanine + Pyruvate ⇌ L-Alanine + Malonate semialdehyde | cytosol | 2.6.1.18 | - | -
L-alanine transaminase | 2-Oxoglutarate + L-Alanine ⇌ L-Glutamate + Pyruvate | cytosol | 2.6.1.2 | - | -
Alanine racemase | L-Alanine ⇌ D-Alanine | cytosol | 5.1.1.1 | alr | -
D-alanine-D-alanine ligase (reversible) | 2 D-Alanine + ATP ⇌ ADP + D-Alanyl-D-alanine + H+ + Phosphate | cytosol | 6.3.2.4 | ddlA | -
Asparagine synthase (glutamine-hydrolysing) | L-Aspartate + ATP + L-Glutamine + H2O → AMP + L-Asparagine + L-Glutamate + H+ + Diphosphate | cytosol | 6.3.5.4 | asnB | -
L-asparaginase | L-Asparagine + H2O → L-Aspartate + Ammonium | cytosol | 3.5.1.38, 3.5.5.4, 3.5.1.1 | ansA | -
Argininosuccinate synthase | L-Aspartate + ATP + L-Citrulline → AMP + N(omega)-(L-Arginino)succinate + H+ + Diphosphate | cytosol | 6.3.4.5 | argG | -
Argininosuccinate lyase | N(omega)-(L-Arginino)succinate ⇌ L-Arginine + Fumarate | cytosol | 4.3.2.1 | argH | -

Subsystem: Alanine and Aspartate Metabolism